Candidate Homo sapiens genes, from OCR of the figure and alias matching: PTEN, BCL2, TSC2, TSC1

Caption: Regulation of autophagy by oncogenes and tumor suppressors. Strong evidence suggests that autophagy could act as a tumor suppressive mechanism. Beclin1 is a tumor suppressor and its deletion in Beclin1+/− mice leads to a cancer phenotype that resembles the one observed with p53+/− mice. In addition, many well-known tumor suppressors (in blue insets) promote autophagy, while many oncogenes (in red insets) are responsible for autophagy inhibition. The oncogenes PI3K and AKT inhibit autophagy by activating mTORC1. In addition, AKT also inhibits autophagy by directly phosphorylating Beclin1, thus promoting its interaction with 14-3-3 proteins and its sequestration at the level of vimentin filaments in the cytoskeleton. BCL2 and BCLxL (which are frequently over-expressed in human cancers, including lymphoid leukemias and lymphomas) inhibit autophagy by binding to Beclin1. Tumor suppressors such as PTEN, TSC1/2, and LKB1 activate autophagy by inhibiting mTORC1. Several mechanisms have been proposed through which autophagy could contribute to oppose carcinogenesis. They include p53 stabilization, increased genome stability, activation of the mitochondrial apoptotic pathway, ‘autophagic cell death’ in cancer cells (either in response to defined agents or to oncogenic transformation), and/or enhancement of antitumor immunity.
Paper: Autophagy in blood cancers: biological role and therapeutic implications. Alessio Nencioni, et al. Haematologica. 2013 Sep;98(9):1335-1343. PMC3762088, F2
Pathway figure: Regulation of autophagy by oncogenes and tumor suppressors
